ELK4 (Homo sapiens): relations recorded in PhosphoSitePlus

ELK4 has its phosphorylation controlled by CDK2 [PMID 9130707, 26028036, 27251275]; MAPK14 [PMID 9130707, 26028036]; MAPK3 [PMID 9130707, 15207816, 26028036].
ELK4 has its state changed by MAPK3 [PMID 9130707, 15082862, 15207816, 26028036].